Mzf1: innate immunity interactions
Curated in InnateDB. Organism: Mus musculus.

- Mzf1 interacts with Sell (physical association; Sell dna). chromatin immunoprecipitation assays, T cell, T-cell lymphoma cell, PMID 19041738